Curated chemical-gene interactions, Comparative Toxicogenomics Database
Organism: Rattus norvegicus

Effects on cell and tissue processes:
- [lard affects regulation of fatty acid metabolic process] which results in increased abundance of the compound, in Mammary Glands, Animal (PMID 26115784)

Compound: 10,12-octadecadienoic acid (MeSH C094849)
